Ganglioside Fuc-GM1(NeuGc)(d20:0)

SwissLipids class SLM:000758489.
Synonyms: alpha-L-fucosyl-(1->2)-beta-D-galactosyl-(1->3)-N-acetyl-beta-D-galactosaminyl-(1->4)-[alpha-N- glycoloylneuraminosyl-(2->3)]-beta-D-galactosyl-(1->4)-beta-D-glucosyl-(1<->1')-ceramide(d20:0)(1-)
Parent class: alpha-L-fucosyl-(1->2)-beta-D-galactosyl-(1->3)-N-acetyl-beta-D-galactosaminyl-(1->4)-[alpha-N- glycoloylneuraminosyl-(2->3)]-beta-D-galactosyl-(1->4)-beta-D-glucosyl-(11')-ceramide(1-)
Formula: C64H111N3O36R
SMILES: O([C@@H]1[C@H](O[C@@H](OC[C@@H]([C@@H](CCCCCCCCCCCCCCCCC)O)NC(*)=O)[C@@H]([C@H]1O)O)CO)[C@H]2[C@@H]([C@H]([C@H]([C@H](O2)CO)O[C@H]3[C@@H]([C@H]([C@H]([C@H](O3)CO)O)O[C@H]4[C@@H]([C@H]([C@H]([C@H](O4)CO)O)O)O[C@@H]5O[C@H]([C@H]([C@H]([C@@H]5O)O)O)C)NC(C)=O)O[C@@]6(C[C@@H]([C@H]([C@@](O6)([C@@H]([C@@H](CO)O)O)[H])NC(CO)=O)O)C(=O)[O-])O
ChEBI: CHEBI:142224
Lipid structures in the class: 85